MNXR108519: acetyl-CoA:alkane-alpha,omega-diamine N-acetyltransferase

Reaction: acetyl-CoA (MNXM1104266) + Primary diamine (MNXM730017) = CoA (MNXM727276) + N-Acetyldiamine (MNXM735865)
Mass and charge balanced.
Compounds:
- acetyl-CoA (MNXM1104266; chebi:57288), C23H34N7O17P3S, charge -4, SMILES CC(=O)SCCNC(=O)CCNC(=O)[C@H](O)C(C)(C)COP(=O)([O-])OP(=O)([O-])OC[C@H]1O[C@@H](N2C=NC3=C2N=CN=C3N)[C@H](O)[C@@H]1OP(=O)([O-])[O-]
- Primary diamine (MNXM730017; keggC:C02311), CH6N2, charge 0, SMILES [H]N([H])C([H])([H])N([H])[H]
- CoA (MNXM727276; chebi:57287), C21H32N7O16P3S, charge -4, SMILES CC(C)(COP(=O)([O-])OP(=O)([O-])OC[C@H]1O[C@@H](N2C=NC3=C2N=CN=C3N)[C@H](O)[C@@H]1OP(=O)([O-])[O-])[C@@H](O)C(=O)NCCC(=O)NCCS
- N-Acetyldiamine (MNXM735865; keggC:C02297), C3H8N2O, charge 0, SMILES CC(=O)NCN
EC numbers: 2.3.1.57 (diamine N-acetyltransferase)

The same reaction in each source database:
- KEGG R03910 (acetyl-CoA:alkane-alpha,omega-diamine N-acetyltransferase): Acetyl-CoA + Alkane-alpha,omega-diamine <=> CoA + N-Acetyldiamine
